Pathway figure: Tissue fragmentation and mechanical manipulation disrupt the ovarian Hippo signaling pathway, promoting follicle growth
Paper: Ovarian Mechanobiology: Understanding the Interplay Between Mechanics and Follicular Development. Haiyang Wang, et al. Cells. 2025 Mar;14(5). PMC11898978, F2
Text mining of the figure suggests these Homo sapiens genes: MST1, LATS2, LATS1, SAV1

Caption: Tissue fragmentation and mechanical manipulation disrupt the ovarian Hippo signaling pathway, promoting follicle growth. In dormant primordial follicles, Hippo signaling maintains follicular quiescence by activating the MST1/2-SAV1 and LATS1/2 kinases, which phosphorylate YAP/TAZ in pre-granulosa cells (pre-GCs), leading to their cytoplasmic retention or degradation. This prevents YAP/TAZ from interacting with TEAD transcription factors, thereby suppressing growth-promoting gene expression. Ovarian fragmentation disrupts Hippo signaling by inducing actin polymerization, allowing YAP/TAZ to translocate into the nucleus. Once inside, YAP/TAZ proteins bind to TEADs to upregulate CCN growth factors and BIRC apoptosis inhibitors, stimulating granulosa cell proliferation, enhancing follicular survival, and promoting follicle activation. Created with BioRender.com
